hsa-miR-6770-3p
Homo sapiens, miRTarBase

Content: experimentally tested microRNA to target interactions; genes are those of the organism named

Weak evidence from HITS-CLIP, PMID 19536157 (1):
INCENP

Weak evidence from HITS-CLIP, PMID 22927820 (1):
- PKD1 (polycystin 1, transient receptor potential channel interacting)

Weak evidence from HITS-CLIP, PMID 23313552 (1):
ZNF264

Weak evidence from HITS-CLIP, PMID 23824327 (1):
GPR37L1

Weak evidence from PAR-CLIP, PMID 20371350 (2):
GPRC5C, AFG1L

Weak evidence from PAR-CLIP, PMID 23592263 (5):
ZNF33A, ARHGAP31, FBXO44, SPNS1, SLC47A1

Weak evidence from PAR-CLIP, PMID 24398324 (1):
- PIAS4 (protein inhibitor of activated STAT 4)

Weak evidence from PAR-CLIP, PMID 26701625 (7):
BCL2L1, CTSA, EIF4G1, HRAS, SMARCD2, TRMT5, ZBTB7B

Weak evidence from PAR-CLIP, PMID 27292025 (1):
NSD2
